Dermatan-sulfate epimerase (gene DSE, UniProt P0C2H4, BMDBP00373)

Organism: Bos taurus
Type: enzyme
EC: 5.1.3.19
General function: Involved in chondroitin-glucuronate 5-epimerase activity
Specific function: Converts D-glucuronic acid to L-iduronic acid (IdoUA) residues.

Pathways
Chondroitin sulfate biosynthesis.; Glycan metabolism; Heparan sulfate biosynthesis

Associated metabolites
D-Glucuronic acid; Chondroitin; Dermatan; Iduronic acid